ATTENUATION OF MULTI-TARGETED PROLIFERATION-LINKED SIGNALING BY 3,3′-DIINDOLYLMETHANE (DIM): FROM BENCH TO CLINIC
ATTENUATION OF MULTI-TARGETED PROLIFERATION-LINKED SIGNALING BY 3,3′-DIINDOLYLMETHANE (DIM): FROM BENCH TO CLINIC. Sanjeev Banerjee, et al. Mutat Res. ;728(0):47-66. PMC4120774, Figure - 9

Lef-1/ TCF proteins are the downstream DNA binding effectors of canonical Wnt signaling pathway. There is evidence that DIM can function downstream enhancing the phosphorylation of β-catenin and inhibit the nuclear translocation of β-catenin leading to inhibition of tumor cell proliferation and induction of apoptosis.

Automatic matches of the figure's words to Homo sapiens gene names (unchecked): APC, CTNNB1, MYC, CCND1
